transcriptional antiterminator
KEGG ortholog K03480
Symbol: glcT

Functional classification
* KEGG Orthology (KO) > Brite Hierarchies > Protein families: genetic information processing > Transcription factors
* Transcription factors > Prokaryotic type > Other transcription factors > BglG family

Genes in model organisms
* Bacillus subtilis subsp. subtilis 168: glcT

Cross-references
* COG: COG3711

References
* Stulke J et al. Induction of the Bacillus subtilis ptsGHI operon by glucose is controlled by a novel antiterminator, GlcT. Mol Microbiol 25:65-78 (1997) doi:10.1046/j.1365-2958.1997.4351797.x
